MNXR175582: 2,4,6/3,5-pentahydroxycyclohexanone hydro-lyase (3,5/4-trihydroxycyclohexa-1,2-dione-forming)

Reaction: 3D-3,5/4-trihydroxycyclohexane-1,2-dione (MNXM1371002) + H2O (WATER) = scyllo-inosine (MNXM90317)
Mass and charge balanced.
EC numbers: 4.2.1.44 (myo-inosose-2 dehydratase)

The same reaction in each source database:
- ModelSEED rxn20222 (2,4,6/3,5-pentahydroxycyclohexanone hydro-lyase (3,5/4-trihydroxycyclohexa-1,2-dione-forming); 2,4,6/3,5-pentahydroxycyclohexanone hydro-lyase; MYO-INOSOSE-2-DEHYDRATASE-RXN.c; inosose 2,3-dehydratase; ketoinositol dehydratase; myo-inosose-2 dehydratase): 1-Keto-D-chiro-inositol = H2O + DKDI
